ASGR1 (asialoglycoprotein receptor 1)
Signalling relations curated in SPIKE. Organism: Homo sapiens.

- Interacts with: PRKRA (Y2H) [PMID 18624398]; CERS2 (Y2H) [PMID 11543633, 17145710]